G alpha-13-Hax-1-cortactin-Rac complex
Homo sapiens, CORUM

By tethering G alpha- 13 to cortactin in a complex containing Rac, Hax-1 provides a signaling nexus that facilitates the dynamic and uninterrupted transmission of signals from G alpha- 13 to cortactin through Rac to promote cell protrusion and migration.

Functions: cell migration
Cell line: COS-7 cells
Purification: coimmunoprecipitation
Reference: PMID 15339924

Subunits (4):
- AKT1 (AKT serine/threonine kinase 1): RAC-alpha serine/threonine-protein kinase
- CTTN (cortactin): Src substrate cortactin
- GNA13 (G protein subunit alpha 13): Guanine nucleotide-binding protein subunit alpha-13
- HAX1 (HCLS1 associated protein X-1): HCLS1-associated protein X-1
